IL21R (interleukin 21 receptor)
Signalling relations curated in SPIKE. Organism: Homo sapiens.

Member of: Cytokine receptors (family)